# Klf16 (Kruppel-like transcription factor 16)

Organism: Mus musculus
Source: TRRUST v2
Content: regulatory links found by sentence-based text mining and checked by hand

Targets, direction not stated (3):
- Drd1 (dopamine receptor D1): PMID 11390978
- Drd2 (dopamine receptor D2): PMID 11390978
- Klf16 (Kruppel-like transcription factor 16): PMID 18472212
